A KEGG ortholog group

## Functional classification
  KEGG Orthology (KO) > Brite Hierarchies > Protein families: signaling and cellular processes > Transporters
  Transporters > ABC transporters, prokaryotic type > Saccharide, polyol, and lipid transporters > Putative multiple sugar transporter

This ortholog is multiple sugar transport system permease protein.
KEGG ortholog K02026
Symbol: ABC.MS.P1

## Genes in model organisms
  Escherichia coli K-12 MG1655: ycjP
  Mycobacterium tuberculosis H37Rv: Rv2039c, uspB

## Cross-references
  COG: COG0395 COG3833
  TC: 3.A.1.1

## References
  Schneider E. ABC transporters catalyzing carbohydrate uptake. Res Microbiol 152:303-10 (2001) doi:10.1016/S0923-2508(01)01201-3
